EC 1.14.17.B1: N-methylcoclaurine 3'-monooxygenase (ascorbate) (BRENDA)
Reaction: (S)-N-methylcoclaurine + ascorbate + O2 = (S)-3'-hydroxy-N-methylcoclaurine + dehydroascorbate + H2O
Class: Oxidoreductases > Acting on paired donors, with incorporation or reduction of molecular oxygen > With reduced ascorbate as one donor, and incorporation of one atom of oxygen into the other donor

Protein:
- Berberis stolonifera [Loeffler 1990]

Substrates and products:
- (R)-coclaurine + ascorbate + O2 -> (R)-3-hydroxycoclaurine + dehydroascorbate + H2O; Berberis stolonifera [Loeffler 1990]
- (S)-coclaurine + ascorbate + O2 -> (S)-3-hydroxycoclaurine + dehydroascorbate + H2O; Berberis stolonifera [Loeffler 1990]
- 4-methylcatechol + ascorbate + O2 -> 4-methyl-o-benzoquinone + dehydroascorbate + H2O; Berberis stolonifera [Loeffler 1990]
- L-tyrosine + ascorbate + O2 -> L-dopa + dehydroascorbate + H2O; Berberis stolonifera [Loeffler 1990]
- N-methylcoclaurine + ascorbate + O2 -> 3-hydroxy-N-methylcoclaurine + dehydroascorbate + H2O; Berberis stolonifera [Loeffler 1990]
- tyramine + ascorbate + O2 -> 4-(2-aminoethyl)cyclohexa-3,5-diene-1,2-dione + dehydroascorbate + H2O; Berberis stolonifera [Loeffler 1990]

Inhibitors (-):
- azide (12 mM, 50% inhibition); Berberis stolonifera [Loeffler 1990]
- Bathocuproine; Berberis stolonifera [Loeffler 1990]
- CN- (1 mM, complete inhibition); Berberis stolonifera [Loeffler 1990]
- diethyldithiocarbamate (0.3 mM, complete inhibition); Berberis stolonifera [Loeffler 1990]
- dipicolinic acid; Berberis stolonifera [Loeffler 1990]
- EDTA (no inhibition EDTA); Berberis stolonifera [Loeffler 1990]
- Thiourea (13 mM, 50% inhibition); Berberis stolonifera [Loeffler 1990]

Specific activity:
- 0.065 µmol/min/mg (with tyrosine); Berberis stolonifera [Loeffler 1990]

Subunits:
- dimer (2 * 36000, SDS-PAGE); Berberis stolonifera [Loeffler 1990]

Molecular weight:
- 36000 Da (2 * 36000, SDS-PAGE); Berberis stolonifera [Loeffler 1990]
- 60000 Da (gel filtration); Berberis stolonifera [Loeffler 1990]

pH optimum:
- 6; Berberis stolonifera [Loeffler 1990]

pH range:
- 4.5-7.5 (50% of maximal activity at pH 4.5 and pH 7.5); Berberis stolonifera [Loeffler 1990]

Temperature optimum:
- 20-30 °C; Berberis stolonifera [Loeffler 1990]

Purification:
- Sephadex G-25, hydoroxylapatite-DEAE-Sephacel, Q Sepharose, Mono Q, isoelectric focusing; Berberis stolonifera [Loeffler 1990]

References:
[Loeffler 1990] Loeffler, S.; Zenk, M.H. The hydroxylation step in the biosynthetic pathway leading from norcolaurine to reticuline (1990), Phytochemistry, 29, 3499-3503.